EC 1.1.1.239: 3alpha(17beta)-hydroxysteroid dehydrogenase (NAD+) (BRENDA) (part 1 of 5)
Synonyms: 17-ketoreductase, 17beta-HSD, 17beta-hydroxysteroid dehydrogenase type 5, 3,17beta-HSD, 3,17beta-hydroxysteroid dehydrogenase, 3alpha(17beta)-HSD, 3alpha(17beta)-hydroxysteroid dehydrogenase, AKR1C26, AKR1C27, AKR1C28, AKR1C3, AKR1C34, aldo-keto reductase 1C3, dehydrogenase, 3alpha,17beta-hydroxy steroid, EC 1.1.1.63, More, NAD+-dependent 3alpha(17beta)-hydroxysteroid dehydrogenase, NAD+-dependent 3beta(17beta)-hydroxysteroid dehydrogenase, NAD+-linked S-tetralol dehydrogenase, PGER6, type 2 3alpha-HSD, type 2 3alpha-hxdroxysteroid dehydrogenase/type 5 17beta-hydroxysteroid dehydrogenase, type 2 3alppha-hydroxysteroid dehydrogenase/type 5 17beta-hydroxysteroid dehydrogenase, type 3 17beta-hydroxysteroid dehydrogenase, type 5 17beta-HSD, type 5 17beta-hydroxysteroid dehydrogenase, type 5 17beta-hydroxysteroid dehydrogenase/prostaglandin F synthase, type 5 beta-hydroxysteroid dehydrogenase
KEGG pathways: Arachidonic acid metabolism; Biosynthesis of secondary metabolites; Isoquinoline alkaloid biosynthesis; Microbial metabolism in diverse environments; Steroid hormone biosynthesis
MetaCyc pathways: 11-oxyandrogens biosynthesis; allopregnanolone biosynthesis; androgen biosynthesis; arachidonate metabolites biosynthesis; backdoor pathway of androgen biosynthesis; bile acid 7alpha-dehydroxylation; bile acid 7beta-dehydroxylation; estradiol biosynthesis I (via estrone); geraniol and nerol degradation; iso-bile acids biosynthesis I; morphine biosynthesis; testosterone and androsterone degradation to androstendione (aerobic)
BRENDA pathways: androgen and estrogen metabolism; arachidonic acid metabolism

Protein:
- Mesocricetus auratus, Homo sapiens, Rattus norvegicus, Ilyonectria destructans, Alcaligenes sp., Cavia porcellus, Streptomyces exfoliatus, Bos taurus, Comamonas testosteroni, Comamonas testosteroni ATCC 11996 [Ohmura 1990, Sawada 1991, Krazeisen 2001, Stupans 2000, Carre 1993, Dumont 1992, Itagaki 1988, Payne 1985, Blomquist 1977, Markert 1975, Ghraf 1973, Endahl 1960, Villee 1960, Sweat 1950, Ngatcha 2006, Fung 2006, Azzarello 2008, Guise 2010, Nakamura 2009, Byrns 2010, Ashley 2010, Miller 2012, Ji 2021]
- koala; Phascolarctos cinereus [Stupans 2000]
- male sprague-dawley rats; Rattus norvegicus [Azzarello 2008]
- wallaby; Notamacropus eugenii [Stupans 2000]
- AKR1C3 (P42330); Homo sapiens [Jackson 2012, Adeniji 2011, Chen 2012, Sinreih 2012, Matsunaga 2013, Heinrich 2013, Gazvoda 2013, Zakharov 2010, Brozic 2012, Liedtke 2013, Byrns 2012, Matsunaga 2014, Zang 2015]
- AKR1C34 (A0A097ZMY7); Mesocricetus auratus [Endo 2015]
- G1T465, J7M9D0, AKR1C28 (J7MBS9); Oryctolagus cuniculus [Endo 2013]

Reaction and mechanism:
- testosterone + NAD+ = androst-4-ene-3,17-dione + NADH + H+ (random mechanism); Mesocricetus auratus [Sawada 1991]

Natural substrates and products:
- 5alpha-dihydrotestosterone + NAD+ <=> androstandione + NADH + H+; Homo sapiens [Krazeisen 2001]
- androst-4-ene-3beta,17beta-diol + NAD+ -> androst-4-ene-3beta-ol-17-one + NADH + H+; Homo sapiens [Ngatcha 2006]
- androstandiol + NAD+ <=> androsterone + NADH; Homo sapiens [Krazeisen 2001]
- daunorubicin + NADPH + H+ <=> daunorubicinol + NADP+ (inactivation of the anticancer drug); Homo sapiens [Matsunaga 2014]
- testosterone + NAD+ -> androst-4-ene-3,17-dione + NADH + H+; Homo sapiens, Rattus norvegicus, Phascolarctos cinereus, Notamacropus eugenii, Ilyonectria destructans, Alcaligenes sp., Cavia porcellus, Streptomyces exfoliatus, Bos taurus [Stupans 2000, Carre 1993, Dumont 1992, Itagaki 1988, Payne 1985, Blomquist 1977, Markert 1975, Ghraf 1973, Endahl 1960, Villee 1960, Sweat 1950]
- testosterone + NAD+ <=> androst-4-ene-3,17-dione + NADH + H+; Homo sapiens [Krazeisen 2001]
- testosterone + NAD+ <=> androstenedione + NADH + H+; Oryctolagus cuniculus, Homo sapiens [Endo 2013, Zang 2015]
- testosterone + NAD+ <=> androstenedione + NADH + H+ (the enzyme shows LNCaP-AKR1C3 mediates formation of testosterone, conversion of 4-androstene-3,17-dione to testosterone); Homo sapiens [Liedtke 2013]

Substrates and products:
- residues Tyr118 and Phe310 play key roles in ligand binding in AKR1C27 and AKR1C28, Glu276 that is a critical residue for the NAD+ specificity is conserved in the enzymes. In the reverse reaction, the enzymes reduces several a-dicarbonyl compounds including scamphorquinone using NADH as the coenzyme. The enzyme oxidizes 3alpha- and 17beta-hydroxysteroids and also shows S-tetralol dehydrogenase activity, cf. EC 1.1.1.121 and (S)-specific secondary alcohol dehydrogenase. AKR1C28 exhibits low dehydrogenase activity for 20alpha-hydroxysteroids, but does not oxidize 3beta-hydroxysteroids (5alpha/beta-androstan-3beta-ol-17-ones and 5alpha/beta-pregnan-3beta-ol-20-ones), 17alpha-hydroxysteroids (4-androsten-17alpha-ol-3-one and 17alpha-estradiol) and 20beta-hydroxysteroids (4-pregnene-17alpha/20beta-diol-3-one and 5alpha-pregnan-20beta-ol-3-one). In the NADH-linked reverse reaction, AKR1C28 highly reduces non-steroidal alpha-dicarbonyl compounds, and also exhibits moderate activities towards TBE, alpha-tetralone and pyridine-3-aldehyde. AKR1C28 shows higher kcat/Km values for 17beta-hydroxy-C19-steroids than those for 3alpha-hydroxysteroids, and most efficiently oxidized 17beta-estradiol. Substrate specificity, overview; Oryctolagus cuniculus [Endo 2013]
- residues Tyr118 and Phe310 play key roles in ligand binding in AKR1C27 and AKR1C28, Glu276 that is a critical residue for the NAD+ specificity is conserved in the enzymes. In the reverse reaction, the enzymes reduces several a-dicarbonyl compounds including scamphorquinone using NADH as the coenzyme. The enzyme oxidizes 3alpha- and 17beta-hydroxysteroids and also shows S-tetralol dehydrogenase activity, cf. EC 1.1.1.121 and (S)-specific secondary alcohol dehydrogenase. In the NADH-linked reverse reaction, AKR1C27 highly reduces non-steroidal alpha-dicarbonyl compounds, and also exhibits moderate activities towards TBE, alpha-tetralone and pyridine-3-aldehyde. Substrate specificity, detailed overview; Oryctolagus cuniculus [Endo 2013]
- the enzyme AKR1C34 shows 3alpha/17beta/20alpha-hydroxysteroid dehydrogenase activities, substrate specificity, detailed overview. Ala54 plays a critical role in non-/recognition of the steroidal substrates. Reaction products identification by thin-layer chromatography (TLC) and liquid chromatography/mass spectrometry (LC/MS). AKR1C34 also has morphine dehydrogenase activity, EC 1.1.1.218. No activity with cyclohexanol; Mesocricetus auratus [Endo 2015]
- the enzyme show NAD+-dependent dehydrogenase activity towards other nonsteroidal alicyclic alcohols and 3alpha/17beta-hydroxy-C18/C19/C21-steroids. No or poor activity with naphthalene dihydrodiol, morphine, and 5alpha-pregnan-20alpha-ol-3-one; Oryctolagus cuniculus [Endo 2013]
- the enzyme show NAD+-dependent dehydrogenase activity towards other nonsteroidal alicyclic alcohols and 3alpha/17beta-hydroxy-C18/C19/C21-steroids. No or poor activity with naphthalene dihydrodiol, morphine, beta-ionol, geraniogeraniol, farnesol, 5alpha-androstane-3alpha,17beta-diol, 5alpha-pregnan-20alpha-ol-3-one, and 4-pregnen-20alpha-3-one; Oryctolagus cuniculus [Endo 2013]
- the enzyme shows NAD+-dependent dehydrogenase activity towards other nonsteroidal alicyclic alcohols and 3alpha/17beta-hydroxy-C18/C19/C21-steroids; Oryctolagus cuniculus [Endo 2013]
- (R)-1,2,3,4-tetrahydro-1-naphthol + NAD+ -> 3,4-dihydronaphthalen-1(2H)-one + NADH + H+ (i.e. (R)-tetralol); Mesocricetus auratus [Endo 2015]
- (S)-1,2,3,4-tetrahydro-1-naphthol + NAD+ -> 3,4-dihydronaphthalen-1(2H)-one + NADH + H+ (i.e. (S)-tetralol); Oryctolagus cuniculus, Mesocricetus auratus [Endo 2013, Endo 2015]
- (S)-1,2,3,4-tetrahydro-1-naphthol + NAD+ <=> 3,4-dihydronaphthalen-1(2H)-one + NADH + H+ (i.e. (S)-tetralol); Homo sapiens [Zang 2015]
- (S)-1,2,3,4-tetrahydro-1-naphthol + NADP+ -> 3,4-dihydronaphthalen-1(2H)-one + NADPH + H+ (i.e. (S)-tetralol); Mesocricetus auratus [Endo 2015]
- (S)-1-indanol + NAD+ -> 2,3-dihydro-1H-inden-1-one + NADH + H+; Oryctolagus cuniculus, Mesocricetus auratus [Endo 2013, Endo 2015]
- (S)-alpha-tetralol + NADP+ -> alpha-tetralone + NADPH + H+; Homo sapiens [Brozic 2012]
- (S)-camphorquinone + NADH + H+ -> ? + NAD+; Oryctolagus cuniculus, Mesocricetus auratus [Endo 2013, Endo 2015]
- (S)-camphorquinone + NADPH + H+ -> ? + NADP+; Mesocricetus auratus [Endo 2015]
- (S)-tetralol + NADP+ -> ? + NADPH; Homo sapiens [Adeniji 2011]
- 1-acenaphthenol + NAD+ -> acenaphthylen-1(2H)-one + NADH + H+; Mesocricetus auratus [Endo 2015]
- 1-phenyl-1,2-propanedione + NADH + H+ -> ? + NAD+; Oryctolagus cuniculus [Endo 2013]
- 11alpha-hydroxytestosterone + NAD+ <=> 11alpha-hydroxyandrost-4-ene-3,17-dione + NADH (156% velocity compared to testosterone); Alcaligenes sp. [Payne 1985]
- 11beta-hydroxytestosterone + NAD+ <=> 11beta-hydroxyandrost-4-ene-3,17-dione + NADH; Homo sapiens [Dumont 1992]
- 11beta-hydroxytestosterone + NAD+ <=> 11beta-hydroxyandrost-4-ene-3,17-dione + NADH (136% velocity compared to testosterone); Alcaligenes sp. [Payne 1985]
- 11beta-hydroxytestosterone + NAD+ <=> 11beta-hydroxyandrost-4-ene-3,17-dione + NADH (76% of testosterone oxidation rate); Ilyonectria destructans [Itagaki 1988]
- 15alpha-hydroxytestosterone + NAD+ <=> 15alpha-hydroxyandrost-4-ene-3,17-dione + NADH (131% velocity compared to testosterone); Alcaligenes sp. [Payne 1985]
- 16-oxoestrone + NADH + H+ -> ? + NAD+; Oryctolagus cuniculus [Endo 2013]
- 17beta-estradiol + NAD+ -> estrone + NADH + H+; Oryctolagus cuniculus, Mesocricetus auratus [Endo 2013, Endo 2015]
- 17beta-estradiol + NAD+ <=> ? + NADH + H+; Oryctolagus cuniculus [Endo 2013]
- 17beta-hydroxy-1alpha-methyl-5alpha-androstan-3-one + NAD+ <=> 1alpha-methyl-5alpha-androstane-3,17-dione + NADH (192% velocity compared to testosterone); Streptomyces exfoliatus [Markert 1975]
- 17beta-hydroxy-5beta-androstan-3-one + NAD+ <=> 5beta-androstane-3,17-dione + NADH (86% velocity compared to testosterone); Alcaligenes sp. [Payne 1985]
- 2,3-butanedione + NADH + H+ -> ? + NAD+; Oryctolagus cuniculus [Endo 2013]
- 2-[(2-bromoethyl)(2-[[(2-hydroxyethyl)amino]methyl]-4,6-dinitrophenyl)amino]ethyl methanesulfonate + 2 NADH + 2 H+ -> 2-[(2-bromoethyl)[4-(hydroxyamino)-2-[[(2-hydroxyethyl)amino]methyl]-6-nitrophenyl]amino]ethyl methanesulfonate + 2 NAD+ + H2O (i.e. PR-104A, phosphate ester prodrug designed to exploit tumor hypoxia; product: i.e. PR-104H, enzyme acts as nitroreductase for activation of PR-104A); Homo sapiens [Guise 2010]
- 2-cyclohexen-1-ol + NAD+ -> 2-cyclohexen-1-one + NADH + H+; Oryctolagus cuniculus, Mesocricetus auratus [Endo 2013, Endo 2015]
- 20alpha-hydroxyprogesterone + NADH + H+ -> ? + NAD+; Mesocricetus auratus [Endo 2015]
- 3alpha-hydroxyprogesterone + NADH + H+ -> ? + NAD+; Mesocricetus auratus [Endo 2015]
- 3beta-hydroxy-5alpha-androstane-17-one + NAD+ <=> 5alpha-androstane-3,17-dione + NADH (75% velocity compared to testosterone); Streptomyces exfoliatus [Markert 1975]
- 3beta-hydroxyprogesterone + NADH + H+ -> ? + NAD+; Mesocricetus auratus [Endo 2015]
- 4-androstenedione + NADPH + H+ -> testosterone + NADP+; Homo sapiens [Byrns 2010]
- 4-oxo-2-nonenal + NADPH + H+ -> 4-hydroxy-2-nonenal + NADP+; Homo sapiens [Matsunaga 2013]
- 4-pregnen-3alpha-ol-2-one + NAD+ <=> 4-pregnen-3,20-dione + NADH + H+; Oryctolagus cuniculus [Endo 2013]
- 4-pregnen-3alpha-ol-20-one + NAD+ -> 4-pregnen-3,20-dione + NADH + H+; Oryctolagus cuniculus [Endo 2013]
- 5alpha-androstan-17beta-ol-3-one + NAD+ -> 5alpha-androstan-3,17-dione + NADH + H+; Oryctolagus cuniculus [Endo 2013]
- 5alpha-androstan-3alpha,17beta-diol + NAD+ -> 5alpha-androstan-3alpha-ol-17-one + NADH; Mesocricetus auratus [Ohmura 1990]
- 5alpha-androstan-3alpha-ol-17-one + NAD+ -> 5alpha-androstan-3,17-dione + NADH + H+; Oryctolagus cuniculus, Mesocricetus auratus [Endo 2013, Endo 2015]
- 5alpha-androstan-3alpha-ol-17-one + NAD+ <=> 5alpha-androstan-3,17-dione + NADH + H+; Oryctolagus cuniculus [Endo 2013]
- 5alpha-androstan-3beta-ol-17-one + NAD+ -> 5alpha-androstan-3,17-dione + NADH + H+; Mesocricetus auratus [Endo 2015]
- 5alpha-androstane-17beta-ol-3-one + NAD+ <=> 5alpha-androstan-3,17-dione + NADH + H+; Oryctolagus cuniculus [Endo 2013]
- 5alpha-androstane-3,17-dione + NADH + H+ -> ? + NAD+; Oryctolagus cuniculus [Endo 2013]
- 5alpha-androstane-3alpha,17beta-diol + NAD+ -> ?; Mesocricetus auratus [Endo 2015]
- 5alpha-androstane-3alpha,17beta-diol + NAD+ -> ? + NADH + H+; Oryctolagus cuniculus [Endo 2013]
- 5alpha-androstane-3alpha,17beta-diol + NAD+ <=> 5alpha-androstane-3alpha-ol-17-one + NADH (204% velocity compared to testosterone); Streptomyces exfoliatus [Markert 1975]
- 5alpha-androstane-3alpha,17beta-diol + NAD+ <=> 5alpha-androstane-3alpha-ol-17-one + NADH (72% velocity compared to testosterone); Alcaligenes sp. [Payne 1985]
- 5alpha-androstane-3alpha,17beta-diol + NAD+ <=> ? + NADH + H+; Oryctolagus cuniculus [Endo 2013]
- 5alpha-androstane-3beta,17beta-diol + NAD+ -> ?; Mesocricetus auratus [Endo 2015]
- 5alpha-androstane-3beta,17beta-diol + NAD+ <=> 5alpha-androstane-3beta-ol-17-one + NADH (17% velocity compared to testosterone); Streptomyces exfoliatus [Markert 1975]
- 5alpha-androstane-3beta,17beta-diol + NAD+ <=> 5alpha-androstane-3beta-ol-17-one + NADH (72% velocity compared to testosterone); Alcaligenes sp. [Payne 1985]
- 5alpha-dihydrotestosterone + NAD+ -> 5alpha-androstane-3,17-dione + NADH + H+; Mesocricetus auratus [Endo 2015]
- 5alpha-dihydrotestosterone + NAD+ <=> 5alpha-androstane-3,17-dione + NADH + H+ (133% velocity compared to testosterone); Alcaligenes sp. [Payne 1985]
- 5alpha-dihydrotestosterone + NAD+ <=> androstanedione + NADH + H+; Homo sapiens [Krazeisen 2001]
- 5alpha-dihydrotestosterone + NAD+ <=> androstanedione + NADH + H+ (119% initial velocity compared to testosterone); Streptomyces exfoliatus [Markert 1975]
- 5alpha-pregnan-20alpha-ol-3-one + NAD+ -> 5alpha-pregnan-3,20-dione + NADH + H+; Mesocricetus auratus [Endo 2015]
- 5alpha-pregnan-3,21alpha-diol-20-one + NAD+ -> 5alpha-pregnan-21-ol-3,20-dione + NADH; Mesocricetus auratus [Ohmura 1990]
- 5alpha-pregnan-3alpha-ol-20-one + NAD+ -> 5alpha-pregnan-3,20-dione + NADH + H+; Oryctolagus cuniculus, Mesocricetus auratus [Endo 2013, Endo 2015]
- 5alpha-pregnan-3alpha-ol-20-one + NAD+ <=> 5alpha-pregnan-3,20-dione + NADH + H+; Oryctolagus cuniculus [Endo 2013]
- 5alpha-pregnan-3beta-ol-20-one + NAD+ -> 5alpha-pregnan-3,20-dione + NADH + H+; Mesocricetus auratus [Endo 2015]
- 5beta-androstan-17beta-ol-3-one + NAD+ -> 5beta-androstan-3,17-dione + NADH; Mesocricetus auratus [Ohmura 1990]
- 5beta-androstan-17beta-ol-3-one + NAD+ -> 5beta-androstan-3,17-dione + NADH + H+; Oryctolagus cuniculus, Mesocricetus auratus [Endo 2013, Endo 2015]
- 5beta-androstan-3alpha,17beta-diol + NAD+ -> 5beta-androstan-3alpha-ol-17-one + NADH; Mesocricetus auratus [Ohmura 1990]
- 5beta-androstan-3alpha-ol-17-one + NAD+ -> 5beta-androstan-3,17-dione + NADH + H+; Oryctolagus cuniculus, Mesocricetus auratus [Endo 2013, Endo 2015]
- 5beta-androstan-3alpha-ol-17-one + NAD+ <=> 5beta-androstan-3,17-dione + NADH + H+; Oryctolagus cuniculus [Endo 2013]
- 5beta-androstane-17beta-ol-3-one + NAD+ <=> 5beta-androstan-3,17-dione + NADH + H+; Oryctolagus cuniculus [Endo 2013]
- 5beta-androstane-3,17-dione + NADH + H+ -> ? + NAD+; Oryctolagus cuniculus [Endo 2013]
- 5beta-androstane-3alpha,17beta-diol + NAD+ -> ?; Mesocricetus auratus [Endo 2015]
- 5beta-androstane-3alpha,17beta-diol + NAD+ -> ? + NADH + H+; Oryctolagus cuniculus [Endo 2013]
- 5beta-androstane-3alpha,17beta-diol + NAD+ <=> 5beta-androstane-3alpha-ol-17-one + NADH (57% velocity compared to testosterone); Alcaligenes sp. [Payne 1985]
- 5beta-androstane-3alpha,17beta-diol + NAD+ <=> ? + NADH + H+; Oryctolagus cuniculus [Endo 2013]
- 5beta-androstane-3beta,17beta-diol + NAD+ -> ?; Mesocricetus auratus [Endo 2015]
- 5beta-dihydrotestosterone + NAD+ -> androstanedione + NADH + H+; Mesocricetus auratus [Endo 2015]
- 5beta-dihydrotestosterone + NAD+ <=> androstanedione + NADH + H+ (50% initial velocity compared to testosterone); Streptomyces exfoliatus [Markert 1975]
- 5beta-pregnan-20alpha-ol-3-one + NAD+ -> 5beta-pregnan-3,20-dione + NADH + H+; Mesocricetus auratus [Endo 2015]
- 5beta-pregnan-3alpha,21-diol-20-one + NAD+ -> 5beta-pregnan-21-ol-3,20-dione + NADH; Mesocricetus auratus [Ohmura 1990]
- 5beta-pregnan-3alpha-ol-20-one + NAD+ -> 5beta-pregnan-3,20-dione + NADH; Mesocricetus auratus [Ohmura 1990]
- 5beta-pregnan-3alpha-ol-20-one + NAD+ -> 5beta-pregnan-3,20-dione + NADH + H+; Oryctolagus cuniculus, Mesocricetus auratus [Endo 2013, Endo 2015]
- 5beta-pregnan-3alpha-ol-20-one + NAD+ <=> 5beta-pregnan-3,20-dione + NADH + H+; Oryctolagus cuniculus [Endo 2013]
- 5beta-pregnan-3beta,21-diol-20-one + NAD+ -> ?; Mesocricetus auratus [Endo 2015]
- 5beta-pregnan-3beta-ol-20-one + NAD+ -> 5beta-pregnan-3,20-dione + NADH + H+; Mesocricetus auratus [Endo 2015]
- 6-tert-butyl-2,3-epoxy-4-hydroxy-5-cyclohexen-1-one + NADH + H+ -> ? + NAD+; Oryctolagus cuniculus [Endo 2013]
- 6beta-hydroxytestosterone + NAD+ <=> 6beta-hydroxyandrost-4-ene-3,17-dione + NADH (84% velocity compared to testosterone); Alcaligenes sp. [Payne 1985]
- 9,10-phenanthrenequinone + NADH + H+ -> ? + NAD+; Oryctolagus cuniculus [Endo 2013]
- alpha-3-hydroxyhexobarbital + NAD+ -> ?; Mesocricetus auratus [Endo 2015]
- alpha-tetralone + NADH + H+ -> ? + NAD+; Oryctolagus cuniculus [Endo 2013]
- androst-4-ene-3beta,17beta-diol + NAD+ <=> androst-4-ene-3beta-ol-17-one + NADH (75% velocity compared to testosterone); Alcaligenes sp. [Payne 1985]
- androst-5-ene-3beta,17beta-diol + NAD+ <=> androst-5-ene-3beta-ol-17-one + NADH (33% velocity compared to testosterone); Alcaligenes sp. [Payne 1985]
- androstanediol + NAD+ <=> androsterone + NADH; Homo sapiens [Krazeisen 2001]
- benzene dihydrodiol + NAD+ -> ?; Oryctolagus cuniculus [Endo 2013]
- benzene dihydrodiol + NAD+ -> ? + NADH + H+; Oryctolagus cuniculus [Endo 2013]
- beta-3-hydroxyhexobarbital + NAD+ -> ?; Mesocricetus auratus [Endo 2015]
- beta-ionol + NAD+ -> (3E)-4-(2,6,6-trimethylcyclohex-1-en-1-yl)but-3-en-2-one + NADH + H+; Oryctolagus cuniculus, Mesocricetus auratus [Endo 2013, Endo 2015]
- cis-benzene dihydrodiol + NAD+ -> ?; Mesocricetus auratus [Endo 2015]
- daunorubicin + NADPH + H+ <=> daunorubicinol + NADP+ (the enzyme reduces daunorubicin to its corresponding alcohol daunorubicinol using NADPH as the coenzyme); Homo sapiens [Matsunaga 2014]
- dehydroepiandrosterone + NAD+ -> ? + NADH + H+; Mesocricetus auratus [Endo 2015]
- estradiol + NAD+ <=> estrone + NADH; Homo sapiens [Dumont 1992]
- estradiol + NAD+ <=> estrone + NADH (15% velocity compared to testosterone oxidation); Streptomyces exfoliatus [Markert 1975]
- estradiol + NAD+ <=> estrone + NADH (46% of testosterone oxidation rate); Ilyonectria destructans [Itagaki 1988]
- estradiol + NAD+ <=> estrone + NADH (72% velocity compared to testosterone oxidation); Alcaligenes sp. [Payne 1985]
- estrone + NADPH + H+ -> 17beta-estradiol + NADP+; Homo sapiens [Byrns 2010]
- farnesol + NAD+ -> ?; Oryctolagus cuniculus [Endo 2013]
- farnesol + NAD+ -> ? + NADH + H+; Oryctolagus cuniculus [Endo 2013]
- farnesol + NAD+ -> farnesal + NADH + H+; Mesocricetus auratus [Endo 2015]
- geraniol + NAD+ -> ?; Oryctolagus cuniculus [Endo 2013]
- geraniol + NAD+ -> ? + NADH + H+; Oryctolagus cuniculus [Endo 2013]
- geraniol + NAD+ -> geranial + NADH + H+; Mesocricetus auratus [Endo 2015]
- geranylgeraniol + NAD+ -> ?; Oryctolagus cuniculus [Endo 2013]
- geranylgeraniol + NAD+ -> ? + NADH + H+; Oryctolagus cuniculus [Endo 2013]
- geranylgeraniol + NAD+ -> geranylgeranial + NADH + H+; Mesocricetus auratus [Endo 2015]
- glycochenodeoxycholic acid + NAD+ -> 7alpha-hydroxy-3-oxo-5-beta-cholanoyl glycine + NADH; Mesocricetus auratus [Ohmura 1990]
- glycolithocholic acid + NAD+ -> 3-oxo-5beta-cholanoyl glycine + NADH; Mesocricetus auratus [Ohmura 1990]
- isatin + NADH + H+ -> ? + NAD+; Oryctolagus cuniculus [Endo 2013]
- lithocholic acid + NAD+ -> 5-beta-cholan-3-one-24-oic acid + NADH + H+; Oryctolagus cuniculus [Endo 2013]
- lithocholic acid + NAD+ -> 5beta-cholan-3-one-24-oic acid + NADH; Mesocricetus auratus [Ohmura 1990]
- lithocholic acid + NAD+ -> 5beta-cholan-3-one-24-oic acid + NADH + H+; Oryctolagus cuniculus [Endo 2013]
- lithocholic acid -> 5beta-cholan-3-one-24-oic acid + NADH + H+; Oryctolagus cuniculus [Endo 2013]
- morphine + NAD+ -> morphinone + NADH + H+ (reaction of EC 1.1.1.218); Oryctolagus cuniculus [Endo 2013]
- naphthalene dihydrodiol + NAD+ -> ? + NADH + H+; Oryctolagus cuniculus [Endo 2013]
- nerol + NAD+ -> neral + NADH + H+; Mesocricetus auratus [Endo 2015]
- progesterone + NADPH + H+ -> 20alpha-hydroxyprogesterone + NADP+; Homo sapiens [Byrns 2010]
- prostaglandin D2 + NADPH + H+ -> 9alpha,11beta-prostaglandin F2 + NADP+; Homo sapiens [Byrns 2010]
- pyridine-3-aldehyde + NADH + H+ -> ? + NAD+; Oryctolagus cuniculus [Endo 2013]
- testosterone + NAD+ -> 4-androstenedione + NADH + H+; Oryctolagus cuniculus, Mesocricetus auratus [Endo 2013, Endo 2015]
- testosterone + NAD+ -> androst-4-ene-3,17-dione + NADH + H+; Mesocricetus auratus [Ohmura 1990]
- testosterone + NAD+ <=> androstenedione + NADH + H+; Homo sapiens [Liedtke 2013]
- testosterone + NADP+ <=> androst-4-ene-3,17-dione + NADPH + H+ (NADP is 3fold less efficient as cofactor); Homo sapiens [Carre 1993]
- testosterone + NADP+ <=> androstenedione + NADPH + H+; Oryctolagus cuniculus [Endo 2013]
- trans-benzene dihydrodiol + NAD+ -> ?; Mesocricetus auratus [Endo 2015]

Cofactors:
- high preference for NAD+ compared to NADP+; Oryctolagus cuniculus [Endo 2013]
- the enzyme shows high preference for NAD+ compared with NADP+; Mesocricetus auratus [Endo 2015]
- the rabbit enzyme shows high coenzyme preference for NAD+ over NADP+. Also in the reverse reaction, the enzymes reduces several alpha-dicarbonyl compounds including (S)-camphorquinone using NADH as the coenzyme, exhibiting low Km values of 0.004-0.006 mM. The reductase activity of the enzyme determined with NADPH as the coenzyme is less than 40% of their NADH-linked activity; Oryctolagus cuniculus [Endo 2013]
- the rabbit enzymes show high coenzyme preference for NAD+ over NADP+. Also in the reverse reaction, the enzymes reduces several alpha-dicarbonyl compounds including S-camphorquinone using NADH as the coenzyme, exhibiting low Km values of 0.004-0.006 mM. The reductase activity of the enzyme determined with NADPH as the coenzyme is less than 40% of their NADH-linked activity; Oryctolagus cuniculus [Endo 2013]
- NAD+; Homo sapiens, Rattus norvegicus, Phascolarctos cinereus, Notamacropus eugenii, Ilyonectria destructans, Alcaligenes sp., Cavia porcellus, Streptomyces exfoliatus, Bos taurus, Oryctolagus cuniculus [Krazeisen 2001, Stupans 2000, Carre 1993, Dumont 1992, Itagaki 1988, Payne 1985, Blomquist 1977, Markert 1975, Ghraf 1973, Endahl 1960, Villee 1960, Sweat 1950, Liedtke 2013, Endo 2013, Zang 2015]
- NAD+ (conserved residues Gln270 and Glu276 are critical residues for the NAD+ specificity); Mesocricetus auratus [Endo 2015]
- NAD+ (dependent on); Oryctolagus cuniculus [Endo 2013]
- NAD+ (preferred); Mesocricetus auratus [Ohmura 1990]
- NADH; Homo sapiens, Oryctolagus cuniculus, Mesocricetus auratus [Liedtke 2013, Endo 2013, Zang 2015, Endo 2015]
- NADH (A-specific, i.e. transfer of pro-R-hydrogen from NADH to substrate); Mesocricetus auratus [Sawada 1991]
- NADH (preferred); Mesocricetus auratus [Ohmura 1990]
- NADP+; Homo sapiens, Mesocricetus auratus [Matsunaga 2014, Endo 2015]
- NADP+ (15% of NAD+-activity); Mesocricetus auratus [Ohmura 1990]
- NADP+ (NADP+ is 3fold less efficient as cofactor); Homo sapiens [Carre 1993]
- NADPH; Mesocricetus auratus, Homo sapiens [Ohmura 1990, Matsunaga 2014, Endo 2015]
- NADPH (27% of NADH-activity); Mesocricetus auratus [Sawada 1991]

References:
[Ohmura 1990] Ohmura, M.; Hara, A.; Nakagawa, M.; Sawada, H. Demonstration of 3alpha(17beta)-hydroxysteroid dehydrogenase distinct from 3alpha-hydroxysteroid dehydrogenase in hamster liver (1990), Biochem. J., 266, 583-589.
[Sawada 1991] Sawada, H.; Hara, A.; Ohmura, M.; Nakayama, T.; Deyashi, Y. Kinetic and stereochemical characterization of hamster liver 3alpha-hydroxysteroid dehydrogenase and 3alpha(17beta)-hydroxysteroid dehydrogenase (1991), J. Biochem., 109, 770-775.
[Krazeisen 2001] Krazeisen, A.; Breitling, R.; M๖ller, G.; Adamski, J. Phytoestrogens inhibit human 17beta-hydroxysteroid dehydrogenase type 5 (2001), Mol. Cell. Endocrinol., 171, 151-162.
[Stupans 2000] Stupans, I.; Kong, S.; Kirlich, S.; McKinnon, R.A.; Murray, M. Testosterone dehydrogenase activity in koala liver: characterization of cofactor and steroid substrate differences (2000), Comp. Biochem. Physiol. B, 125, 245-250.
[Carre 1993] Carre, J.L.; Quemener, E.; Amet, Y.; Simon, B.; Berthou, F.; Mangin, P.; Floch, H.H.; Abalain, J.H. Characterization and solubization of testosterone 17beta-hydroxysteroid dehydrogenase in human hyperplastic prostate (1993), J. Steroid Biochem. Mol. Biol., 46, 265-267.
[Dumont 1992] Dumont, M.; Luu-The, V.; de Lanoit, Y.; Labrie, F. Expression of human 17beta-hydroxysteroid dehydrogenase in mammalian cells (1992), J. Steroid Biochem. Mol. Biol., 41, 605-608.
[Itagaki 1988] Itagaki, E.; Iwaya, T. Purification and characterization of 17beta-hydroxysteroid dehydrogenase from Cylindrocarpon radicicola (1988), J. Biochem., 103, 1039-1044.
[Payne 1985] Payne, D.W.; Talalay, P. Isolation of novel microbiol 3alpha-, 3beta, and 17beta-hydroxysteroid dehydrogenases (1985), J. Biol. Chem., 260, 13648-13655.
[Blomquist 1977] Blomquist, C.H.; Kotts, C.E.; Hakanson, E.Y. Microsomal 17beta-hydroxysteroid dehydrogenase of guinea pig liver: detergent solubilization and a comparison of kinetic and stability properties of bound and solubilized forms (1977), J. Steroid Biochem., 8, 193-198.
[Markert 1975] Markert, C.; Träger, L. Enzyminduktion bei Streptomyces hydrogenans, V. Charakterisierung der Testosteron-17beta-Dehydrogenase und ihre Induktion durch Steroide (1975), Hoppe-Seyler's Z. Physiol. Chem., 356, 1843-1852.
[Ghraf 1973] Ghraf, R.; Raible, M.; Schriefers, H. 11beta- und 17beta-Hydroxysteroid-dehydrogenase-Aktivitäten der Rattenleber (1973), Hoppe-Seyler's Z. Physiol. Chem., 354, 299-305.
[Endahl 1960] Endahl, G.L.; Kochakian, C.D.; Hamm, D. Separation of a triphosphopyridine nucleotide-specific from a diphosphopyridine nucleotide-specific 17beta-hydroxy-(testosterone)dehydrogenase of guinea pig liver (1960), J. Biol. Chem., 235, 2793-2796.
[Villee 1960] Villee, C.A.; Spencer, J.M. Some properties of the pyridine nucleotide-specific 17beta-hydroxy steroid dehydrogenases of guinea pig liver (1960), J. Biol. Chem., 235, 3615-3619.
[Sweat 1950] Sweat, M.L.; Samuels, L.T.; Lumry, R. Preparation and characterization of the enzyme which converts testosterone to androstendione (1950), J. Biol. Chem., 185, 75-84.
[Ngatcha 2006] Ngatcha, B.T.; Laplante, Y.; Labrie, F.; Luu-The, V.; Poirier, D. 3beta-Alkyl-androsterones as inhibitors of type 3 17beta-hydroxysteroid dehydrogenase: inhibitory potency in intact cells, selectivity towards isoforms 1, 2, 5 and 7, binding affinity for steroid receptors, and proliferative/antiproliferative activities on AR+ and ER+ cell lines (2006), Mol. Cell. Endocrinol., 248, 225-232.
[Fung 2006] Fung, K.M.; Samara, E.N.; Wong, C.; Metwalli, A.; Krlin, R.; Bane, B.; Liu, C.Z.; Yang, J.T.; Pitha, J.V.; Culkin, D.J.; Kropp, B.P.; Penning, T.M.; Lin, H.K. Increased expression of type 2 3alpha-hydroxysteroid dehydrogenase/type 5 17beta-hydroxysteroid dehydrogenase (AKR1C3) and its relationship with androgen receptor in prostate carcinoma (2006), Endocr. Relat. Cancer, 13, 169-180.
[Azzarello 2008] Azzarello, J.; Fung, K.M.; Lin, H.K. Tissue distribution of human AKR1C3 and rat homolog in adult genitourinary system (2008), J. Histochem. Cytochem., 56, 853-861.
[Guise 2010] Guise, C.P.; Abbattista, M.R.; Singleton, R.S.; Holford, S.D.; Connolly, J.; Dachs, G.U.; Fox, S.B.; Pollock, R.; Harvey, J.; Guilford, P.; Donate, F.; Wilson, W.R.; Patterson, A.V. The bioreductive prodrug PR-104A is activated under aerobic conditions by human aldo-keto reductase 1C3 (2010), Cancer Res., 70, 1573-1584.
[Nakamura 2009] Nakamura, Y.; Hornsby, P.; Casson, P.; Morimoto, R.; Satoh, F.; Xing, Y.; Kennedy, M.; Sasano, H.; Rainey, W. Type 5 17ß-hydroxysteroid dehydrogenase (AKR1C3) contributes to testosterone production in the adrenal reticularis (2009), J. Clin. Endocrinol. Metab., 94, 2192-2198.
[Byrns 2010] Byrns, M.C.; Duan, L.; Lee, S.H.; Blair, I.A.; Penning, T.M. Aldo-keto reductase 1C3 expression in MCF-7 cells reveals roles in steroid hormone and prostaglandin metabolism that may explain its over-expression in breast cancer (2010), J. Steroid Biochem. Mol. Biol., 118, 177-187.
[Ashley 2010] Ashley, R.A.; Yu, Z.; Fung, K.M.; Frimberger, D.; Kropp, B.P.; Penning, T.M.; Lin, H.K. Developmental evaluation of aldo-keto reductase 1C3 expression in the cryptorchid testis (2010), Urology, 76, 67-72.
[Jackson 2012] Jackson, V.J.; Yosaatmadja, Y.; Flanagan, J.U.; Squire, C.J. Structure of AKR1C3 with 3-phenoxybenzoic acid bound (2012), Acta Crystallogr. Sect. F, 68, 409-413.
[Adeniji 2011] Adeniji, A.O.; Twenter, B.M.; Byrns, M.C.; Jin, Y.; Winkler, J.D.; Penning, T.M. Discovery of substituted 3-(phenylamino)benzoic acids as potent and selective inhibitors of type 5 17beta-hydroxysteroid dehydrogenase (AKR1C3) (2011), Bioorg. Med. Chem. Lett., 21, 1464-1468.
[Chen 2012] Chen, M.; Adeniji, A.O.; Twenter, B.M.; Winkler, J.D.; Christianson, D.W.; Penning, T.M. Crystal structures of AKR1C3 containing an N-(aryl)amino-benzoate inhibitor and a bifunctional AKR1C3 inhibitor and androgen receptor antagonist. Therapeutic leads for castrate resistant prostate cancer (2012), Bioorg. Med. Chem. Lett., 22, 3492-3497.
[Sinreih 2012] Sinreih, M.; Sosic, I.; Beranic, N.; Turk, S.; Adeniji, A.O.; Penning, T.M.; Rizner, T.L.; Gobec, S. N-Benzoyl anthranilic acid derivatives as selective inhibitors of aldo-keto reductase AKR1C3 (2012), Bioorg. Med. Chem. Lett., 22, 5948-5951.
[Matsunaga 2013] Matsunaga, T.; Hojo, A.; Yamane, Y.; Endo, S.; El-Kabbani, O.; Hara, A. Pathophysiological roles of aldo-keto reductases (AKR1C1 and AKR1C3) in development of cisplatin resistance in human colon cancers (2013), Chem. Biol. Interact., 202, 234-242.
[Heinrich 2013] Heinrich, D.M.; Flanagan, J.U.; Jamieson, S.M.; Silva, S.; Rigoreau, L.J.; Trivier, E.; Raynham, T.; Turnbull, A.P.; Denny, W.A. Synthesis and structure-activity relationships for 1-(4-(piperidin-1-ylsulfonyl)phenyl)pyrrolidin-2-ones as novel non-carboxylate inhibitors of the aldo-keto reductase enzyme AKR1C3 (2013), Eur. J. Med. Chem., 62, 738-744.
[Gazvoda 2013] Gazvoda, M.; Beranic, N.; Turk, S.; Burja, B.; Kocevar, M.; Rizner, T.L.; Gobec, S.; Polanc, S. 2,3-diarylpropenoic acids as selective non-steroidal inhibitors of type-5 17?-hydroxysteroid dehydrogenase (AKR1C3) (2013), Eur. J. Med. Chem., 62, 89-97.
[Zakharov 2010] Zakharov, V.; Lin, H.K.; Azzarello, J.; McMeekin, S.; Moore, K.N.; Penning, T.M.; Fung, K.M. Suppressed expression of type 2 3alpha/type 5 17beta-hydroxysteroid dehydrogenase (AKR1C3) in endometrial hyperplasia and carcinoma (2010), Int. J. Clin. Exp. Pathol., 3, 608-617.
[Miller 2012] Miller, V.L.; Lin, H.K.; Murugan, P.; Fan, M.; Penning, T.M.; Brame, L.S.; Yang, Q.; Fung, K.M. Aldo-keto reductase family 1 member C3 (AKR1C3) is expressed in adenocarcinoma and squamous cell carcinoma but not small cell carcinoma (2012), Int. J. Clin. Exp. Pathol., 5, 278-289.
[Brozic 2012] Brozic, P.; Turk, S.; Adeniji, A.O.; Konc, J.; Janezic, D.; Penning, T.M.; Lanisnik Rizner, T.; Gobec, S. Selective inhibitors of aldo-keto reductases AKR1C1 and AKR1C3 discovered by virtual screening of a fragment library (2012), J. Med. Chem., 55, 7417-7424.
[Liedtke 2013] Liedtke, A.J.; Adeniji, A.O.; Chen, M.; Byrns, M.C.; Jin, Y.; Christianson, D.W.; Marnett, L.J.; Penning, T.M. Development of potent and selective indomethacin analogues for the inhibition of AKR1C3 (Type 5 17beta-hydroxysteroid dehydrogenase/prostaglandin F synthase) in castrate-resistant prostate cancer (2013), J. Med. Chem., 56, 2429-2446.
[Byrns 2012] Byrns, M.C.; Mindnich, R.; Duan, L.; Penning, T.M. Overexpression of aldo-keto reductase 1C3 (AKR1C3) in LNCaP cells diverts androgen metabolism towards testosterone resulting in resistance to the 5alpha-reductase inhibitor finasteride (2012), J. Steroid Biochem. Mol. Biol., 130, 7-15.
[Matsunaga 2014] Matsunaga, T.; Yamaguchi, A.; Morikawa, Y.; Kezuka, C.; Takazawa, H.; Endo, S.; El-Kabbani, O.; Tajima, K.; Ikari, A.; Hara, A. Induction of aldo-keto reductases (AKR1C1 and AKR1C3) abolishes the efficacy of daunorubicin chemotherapy for leukemic U937 cells (2014), Anticancer Drugs, 25, 868-877.
[Endo 2013] Endo, S.; Matsunaga, T.; Fujimoto, A.; Kumada, S.; Arai, Y.; Miura, Y.; Mikamo, H.; El-Kabbani, O.; Yamano, S.; Iinuma, M.; Hara, A. Characterization of rabbit morphine 6-dehydrogenase and two NAD+-dependent 3alpha(17beta)-hydroxysteroid dehydrogenases (2013), Arch. Biochem. Biophys., 529, 131-139.
[Zang 2015] Zang, T.; Verma, K.; Chen, M.; Jin, Y.; Trippier, P.C.; Penning, T.M. Screening baccharin analogs as selective inhibitors against type 5 17beta-hydroxysteroid dehydrogenase (AKR1C3) (2015), Chem. Biol. Interact., 234, 339-348.
[Endo 2015] Endo, S.; Noda, M.; Ikari, A.; Tatematsu, K.; El-Kabbani, O.; Hara, A.; Kitade, Y.; Matsunaga, T. Characterization of hamster NAD+-dependent 3(17)beta-hydroxysteroid dehydrogenase belonging to the aldo-keto reductase 1C subfamily (2015), J. Biochem., 158, 425-434.
[Ji 2021] Ji, Y.; Yang, J.; Gao, L.; Xiong, G.; Yu, Y.; Zhang, Y. Characterization of a LuxR repressor for 3,17beta-HSD in Comamonas testosteroni ATCC11996 (2021), Chem. Biol. Interact., 336, 109271 .